AMY1C (Homo sapiens): relations recorded in HumanCyc
These relations were computed from reaction records, so a cited paper may support only one of the underlying steps.

AMY1C catalyses a step that precedes the step catalysed by GANC.
AMY1C controls consumption of starch.
AMY1C controls production of alpha-D-Glcp-(1->4)-alpha-D-Glcp-(1->4)-alpha-D-Glcp-(1->4)-alpha-D-Glcp-(1->4)-alpha-D-Glcp-(1->4)-D-Glcp; glucose; maltose [PMID 2452973, 8368500, 10769135, 15299664].